Phospholipids (cpd27865) in ModelSEED biochemistry

formula C5H5O8PR3, charge -1; SMILES *OP(=O)([O-])OCC(COC(*)=O)OC(*)=O

Synonyms: a phospholipid

MetaCyc Phospholipids

Formed in:
- H2O [inside] + ATP [inside] + Phospholipids [inside] => ADP [inside] + Phosphate [inside] + H+ [inside] + Phospholipids [outside] (rxn18188, EC 3.6.3.1, 7.6.2.1)
- Phospholipids [outside] <=> Phospholipids [inside] (rxn29737)
- H2O [inside] + ATP [inside] + Phospholipids [outside] => ADP [inside] + Phosphate [inside] + H+ [inside] + Phospholipids [inside] (rxn58746)
Consumed in:
- 1,2-Diacyl-sn-glycerol + Phospholipids <=> Lysophospholipids + Triacylglycerols (rxn17462, EC 2.3.1.158)
- kdo2-lipid a + Phospholipids <=> hepta-acylated KDO(2)-lipid (A) + A-GLYCEROL-ESTER (rxn25992)
- Diacylglycerol-Prolipoproteins + Phospholipids <=> Lysophospholipids + EG10544-MONOMER (rxn28782)